Organism: Caenorhabditis elegans

Steps, following the curated links (steps without a link are placed after those that make their inputs):

1. Activation
Equation: LIT-1 [cytosol] -> LIT-1 [nucleus]
Regulated by: MOM-4 [cytosol]
Evidence (PubMed): 15473860, 10488343
Next: step 2

2. Phosphorylation reaction
Equation: POP-1 -> POP-1_p {phosphorylated at 127, phosphorylated at 118}
Location: nucleus
Catalysed by: LIT-1
Evidence (PubMed): 15473860, 10380924, 15066285
Next: step 3

3. Translocation
Equation: POP-1_p {phosphorylated at 127, phosphorylated at 118} [nucleus] -> POP-1_p {phosphorylated at 127, phosphorylated at 118} [cytosol]
Regulated by: PAR-5 [cytosol]
Evidence (PubMed): 15473860, 10380924, 15066285

4. Activation
Equation: APR-1 -> APR-1
Location: cytosol
Evidence (PubMed): 9288750, 12210516

Participating genes (sub-pathways included) (10): apr-1, gsk-3, lit-1, mom-1, mom-2, mom-4, par-5, pop-1, unc-37, wrm-1
Homo sapiens genes: IGS_0000036, IGS_0000037, IGS_0000077, O16147

These steps make up the pathway: C. elegans endoderm induction Wnt signaling pathway ( C. elegans endoderm induction Wnt signaling pathway Diagram )
INOH (Pathway Commons 12) MI0018500

Child pathways:
- Signaling without Wnt (in anterior side of EMS cell) ( C. elegans endoderm induction Wnt signaling pathway Diagram )
- Signaling with Wnt (in posterior side of EMS cell) ( C. elegans endoderm induction Wnt signaling pathway Diagram )
- Wnt secretory pathway (in P2 cell at the 4-cell stage) ( C. elegans endoderm induction Wnt signaling pathway Diagram )

Evidence (PubMed): 9288750, 10603471, 12210516